Equation: tRNA(Cys) + L-cysteine + ATP = L-cysteinyl-tRNA(Cys) + AMP + diphosphate
Left side:
- tRNA(Cys): GENERIC:9661; reactive part AMP 3'-end residue (CHEBI:78442)
- L-cysteine [L-cysteine zwitterion]: CHEBI:35235; formula C3H7NO2S, charge 0; SMILES [NH3+][C@@H](CS)C(=O)[O-]
- ATP [ATP(4−)]: CHEBI:30616; formula C10H12N5O13P3, charge -4; SMILES Nc1ncnc2c1ncn2[C@@H]1O[C@H](COP(=O)([O-])OP(=O)([O-])OP(=O)([O-])[O-])[C@@H](O)[C@H]1O
Right side:
- L-cysteinyl-tRNA(Cys): GENERIC:9679; reactive part 3'-(L-cysteinyl)adenylyl group (CHEBI:78517)
- AMP [adenosine 5'-monophosphate(2−)]: CHEBI:456215; formula C10H12N5O7P, charge -2; SMILES Nc1ncnc2c1ncn2[C@@H]1O[C@H](COP(=O)([O-])[O-])[C@@H](O)[C@H]1O
- diphosphate [diphosphate(3−)]: CHEBI:33019; formula HO7P2, charge -3; SMILES O=P([O-])([O-])OP(=O)([O-])O
Reaction SMILES (left to right): *P(=O)([O-])OC[C@H]1O[C@@H](N2C=NC3=C(N)N=CN=C32)[C@H](O)[C@@H]1O.[NH3+][C@@H](CS)C(=O)[O-].NC1=NC=NC2=C1N=CN2[C@@H]1O[C@H](COP(=O)([O-])OP(=O)([O-])OP(=O)([O-])[O-])[C@@H](O)[C@H]1O>>*P(=O)([O-])OC[C@H]1O[C@@H](N2C=NC3=C2N=CN=C3N)[C@H](O)[C@@H]1OC(=O)[C@@H]([NH3+])CS.NC1=NC=NC2=C1N=CN2[C@@H]1O[C@H](COP(=O)([O-])[O-])[C@@H](O)[C@H]1O.O=P([O-])([O-])OP(=O)([O-])O
Status: approved, chemically balanced.

Enzymes curated in Swiss-Prot (740 proteins, 729 organisms):
- Escherichia coli (strain K12): cysS (P21888; physiological direction left-to-right; experimental; PMID:12662918)
- Halobacterium salinarum (strain ATCC 700922 / JCM 11081 / NRC-1) (Halobacterium halobium): cysS (Q9HQL9; experimental; PMID:12810913)
- Homo sapiens (Human): CARS1 (P49589; physiological direction left-to-right; experimental; PMID:11347887, PMID:30824121); CARS2 (Q9HA77; physiological direction right-to-left; curator inference; PMID:29079736)
- Saccharomyces cerevisiae (strain ATCC 204508 / S288c) (Baker's yeast): YNL247W (P53852; physiological direction left-to-right; experimental; PMID:9523015)
- Acanthamoeba polyphaga mimivirus (APMV): CARS (Q5UP36)
- Acetivibrio thermocellus (strain ATCC 27405 / DSM 1237 / JCM 9322 / NBRC 103400 / NCIMB 10682 / NRRL B-4536 / VPI 7372) (Clostridium thermocellum): cysS (A3DH43; by sequence model)
- Acholeplasma laidlawii (strain PG-8A): cysS (A9NEI9; by sequence model)
- Acidiphilium cryptum (strain JF-5): cysS (A5FYD2; by sequence model)
- Acidothermus cellulolyticus (strain ATCC 43068 / DSM 8971 / 11B): cysS (A0LQZ8; by sequence model)
- Acidovorax ebreus (strain TPSY) (Diaphorobacter sp. (strain TPSY)): cysS (B9MAU5; by sequence model)
- Acidovorax sp. (strain JS42): cysS (A1W6E1; by sequence model)
- Acinetobacter baumannii (strain AB0057): cysS (B7IBU3; by sequence model)
- Acinetobacter baumannii (strain AB307-0294): cysS (B7GWA1; by sequence model)
- Acinetobacter baumannii (strain ACICU): cysS (B2HX34; by sequence model)
- Acinetobacter baumannii (strain ATCC 17978 / DSM 105126 / CIP 53.77 / LMG 1025 / NCDC KC755 / 5377): cysS (A3M419; by sequence model)
- Acinetobacter baumannii (strain AYE): cysS (B0VAU1; by sequence model)
- Acinetobacter baumannii (strain SDF): cysS (B0VS71; by sequence model)
- Acinetobacter baylyi (strain ATCC 33305 / BD413 / ADP1): cysS (Q6FC71; by sequence model)
- Actinobacillus pleuropneumoniae serotype 3 (strain JL03): cysS (B0BPJ8; by sequence model)
- Actinobacillus pleuropneumoniae serotype 5b (strain L20): cysS (A3N0S3; by sequence model)
- Actinobacillus pleuropneumoniae serotype 7 (strain AP76): cysS (B3GXR0; by sequence model)
- Actinobacillus succinogenes (strain ATCC 55618 / DSM 22257 / CCUG 43843 / 130Z): cysS (A6VQ79; by sequence model)
- Aeropyrum pernix (strain ATCC 700893 / DSM 11879 / JCM 9820 / NBRC 100138 / K1): cysS (Q9YBK6)
- Afipia carboxidovorans (strain ATCC 49405 / DSM 1227 / KCTC 32145 / OM5) (Oligotropha carboxidovorans): cysS (B6JHT8; by sequence model)
- Agrobacterium fabrum (strain C58 / ATCC 33970) (Agrobacterium tumefaciens (strain C58)): cysS (Q8UGG4; by sequence model)
- Albidiferax ferrireducens (strain ATCC BAA-621 / DSM 15236 / T118) (Rhodoferax ferrireducens): cysS (Q21YS0; by sequence model)
- Alcanivorax borkumensis (strain ATCC 700651 / DSM 11573 / NCIMB 13689 / SK2): cysS (Q0VML5; by sequence model)
- Aliarcobacter butzleri (strain RM4018) (Arcobacter butzleri): cysS (A8ERE6; by sequence model)
- Aliivibrio fischeri (strain ATCC 700601 / ES114) (Vibrio fischeri): cysS (Q5E4F1; by sequence model)
- Aliivibrio salmonicida (strain LFI1238) (Vibrio salmonicida (strain LFI1238)): cysS (B6EH43; by sequence model)
- Alkalilimnicola ehrlichii (strain ATCC BAA-1101 / DSM 17681 / MLHE-1): cysS (Q0A7N3; by sequence model)
- Alkaliphilus metalliredigens (strain QYMF): cysS (A6TWK5; by sequence model)
- Alkaliphilus oremlandii (strain OhILAs) (Clostridium oremlandii (strain OhILAs)): cysS (A8MLB7; by sequence model)
- Anaeromyxobacter dehalogenans (strain 2CP-C): cysS (Q2IQG7; by sequence model)
- Anaeromyxobacter dehalogenans (strain ATCC BAA-258 / DSM 21875 / 2CP-1): cysS (B8JDH1; by sequence model)
- Anaeromyxobacter sp. (strain Fw109-5): cysS (A7HDA1; by sequence model)
- Anaeromyxobacter sp. (strain K): cysS (B4UGC3; by sequence model)
- Anaplasma marginale (strain St. Maries): cysS (Q5PB14; by sequence model)
- Anaplasma phagocytophilum (strain HZ): cysS (Q2GKF4; by sequence model)
- Anoxybacillus flavithermus (strain DSM 21510 / WK1): cysS (B7GJ46; by sequence model)
- Aquifex aeolicus (strain VF5): cysS (O67163)
- Arabidopsis thaliana (Mouse-ear cress): At5g38830 (B3LFA4; curator inference); SYCO (F4IPY2; physiological direction right-to-left; by similarity); At3g56300 (Q9LYL3; curator inference)
- Archaeoglobus fulgidus (strain ATCC 49558 / DSM 4304 / JCM 9628 / NBRC 100126 / VC-16): cysS (O29836)
- Aromatoleum aromaticum (strain DSM 19018 / LMG 30748 / EbN1) (Azoarcus sp. (strain EbN1)): cysS (Q5P1H8; by sequence model)
- Arthrobacter sp. (strain FB24): cysS (A0JSV8; by sequence model)
- Aster yellows witches'-broom phytoplasma (strain AYWB): cysS (Q2NIP7; by sequence model)
- Azobacteroides pseudotrichonymphae genomovar. CFP2: cysS (B6YQU1; by sequence model)
- Azorhizobium caulinodans (strain ATCC 43989 / DSM 5975 / JCM 20966 / LMG 6465 / NBRC 14845 / NCIMB 13405 / ORS 571): cysS (A8I4X6; by sequence model)
- Azospirillum brasilense: cysS (O07045)
- Azotobacter vinelandii (strain DJ / ATCC BAA-1303): cysS (C1DHE6; by sequence model)
- Bacillus anthracis: cysS (Q81VV1; by sequence model)
- Bacillus anthracis (strain A0248): cysS (C3P9N5; by sequence model)
- Bacillus anthracis (strain CDC 684 / NRRL 3495): cysS (C3LJ62; by sequence model)
- Bacillus cereus (strain 03BB102): cysS (C1ET19; by sequence model)
- Bacillus cereus (strain AH187): cysS (B7HQS4; by sequence model)
- Bacillus cereus (strain AH820): cysS (B7JK97; by sequence model)
- Bacillus cereus (strain ATCC 10987 / NRS 248): cysS (Q73FB7; by sequence model)
- Bacillus cereus (strain ATCC 14579 / DSM 31 / CCUG 7414 / JCM 2152 / NBRC 15305 / NCIMB 9373 / NCTC 2599 / NRRL B-3711): cysS (Q81J59; by sequence model)
- Bacillus cereus (strain B4264): cysS (B7HJ28; by sequence model)
- Bacillus cereus (strain G9842): cysS (B7ISZ9; by sequence model)
- Bacillus cereus (strain Q1): cysS (B9IZH4; by sequence model)
- Bacillus cereus (strain ZK / E33L): cysS (Q63HB0; by sequence model)
- Bacillus cytotoxicus (strain DSM 22905 / CIP 110041 / 391-98 / NVH 391-98): cysS (A7GK01; by sequence model)
- Bacillus licheniformis (strain ATCC 14580 / DSM 13 / JCM 2505 / CCUG 7422 / NBRC 12200 / NCIMB 9375 / NCTC 10341 / NRRL NRS-1264 / Gibson 46): cysS (Q65PC8; by sequence model)
- Bacillus mycoides (strain KBAB4) (Bacillus weihenstephanensis): cysS (A9VNA2; by sequence model)
- Bacillus pumilus (strain SAFR-032): cysS (A8F962; by sequence model)
- Bacillus subtilis (strain 168): cysS (Q06752)
- Bacillus thuringiensis (strain Al Hakam): cysS (A0R8G1; by sequence model)
- Bacillus thuringiensis subsp. konkukian (strain 97-27): cysS (Q6HPS8; by sequence model)
- Bacillus velezensis (strain DSM 23117 / BGSC 10A6 / LMG 26770 / FZB42) (Bacillus amyloliquefaciens subsp. plantarum): cysS (A7Z0L6; by sequence model)
- Bacteroides fragilis (strain ATCC 25285 / DSM 2151 / CCUG 4856 / JCM 11019 / LMG 10263 / NCTC 9343 / Onslow / VPI 2553 / EN-2): cysS (Q5LIT7; by sequence model)
- Bacteroides fragilis (strain YCH46): cysS (Q64ZY1; by sequence model)
- Bacteroides thetaiotaomicron (strain ATCC 29148 / DSM 2079 / JCM 5827 / CCUG 10774 / NCTC 10582 / VPI-5482 / E50): cysS (Q8A2F4; by sequence model)
- Bartonella bacilliformis (strain ATCC 35685 / KC583 / Herrer 020/F12,63): cysS (A1US43; by sequence model)
- Bartonella henselae (strain ATCC 49882 / DSM 28221 / CCUG 30454 / Houston 1) (Rochalimaea henselae): cysS (Q6G5G9; by sequence model)
- Bartonella quintana (strain Toulouse) (Rochalimaea quintana): cysS (Q6G073; by sequence model)
- Bartonella tribocorum (strain DSM 28219 / CCUG 45778 / CIP 105476 / IBS 506): cysS (A9IRQ9; by sequence model)
- Baumannia cicadellinicola subsp. Homalodisca coagulata: cysS (Q1LTX2; by sequence model)
- Bdellovibrio bacteriovorus (strain ATCC 15356 / DSM 50701 / NCIMB 9529 / HD100): cysS (Q6MKR7; by sequence model)
- Beijerinckia indica subsp. indica (strain ATCC 9039 / DSM 1715 / NCIMB 8712): cysS (B2IEE1; by sequence model)
- Beutenbergia cavernae (strain ATCC BAA-8 / DSM 12333 / CCUG 43141 / JCM 11478 / NBRC 16432 / NCIMB 13614 / HKI 0122): cysS (C5BYT3; by sequence model)
- Bifidobacterium longum (strain NCC 2705): cysS (Q8G7G5; by sequence model)
- Blochmanniella floridana: cysS (Q7VRB4; by sequence model)
- Blochmanniella pennsylvanica (strain BPEN): cysS (Q493A1; by sequence model)
- Bordetella avium (strain 197N): cysS (Q2KX38; by sequence model)
- Bordetella bronchiseptica (strain ATCC BAA-588 / NCTC 13252 / RB50) (Alcaligenes bronchisepticus): cysS (Q7WLL0; by sequence model)
- Bordetella parapertussis (strain 12822 / ATCC BAA-587 / NCTC 13253): cysS (Q7W862; by sequence model)
- Bordetella pertussis (strain Tohama I / ATCC BAA-589 / NCTC 13251): cysS (Q7VX96; by sequence model)
- Borrelia garinii subsp. bavariensis (strain ATCC BAA-2496 / DSM 23469 / PBi) (Borreliella bavariensis): cysS (Q660S3; by sequence model)
- Borrelia hermsii (strain HS1 / DAH): cysS (B2S0U7; by sequence model)
- Borrelia turicatae (strain 91E135): cysS (A1R030; by sequence model)
- Borreliella afzelii (strain PKo) (Borrelia afzelii): cysS (Q0SMQ8; by sequence model)
- Borreliella burgdorferi (strain ATCC 35210 / DSM 4680 / CIP 102532 / B31) (Borrelia burgdorferi): cysS (O51545)
- Borreliella burgdorferi (strain ZS7) (Borrelia burgdorferi): cysS (B7J2G1; by sequence model)
- Bos taurus (Bovine): CARS2 (Q2KIF8; physiological direction right-to-left; by similarity)
- Brachyspira hyodysenteriae (strain ATCC 49526 / WA1): cysS (C0R1J9; by sequence model)
- Bradyrhizobium diazoefficiens (strain JCM 10833 / BCRC 13528 / IAM 13628 / NBRC 14792 / USDA 110): cysS (Q89NP8; by sequence model)
- Bradyrhizobium sp. (strain BTAi1 / ATCC BAA-1182): cysS (A5EHE7; by sequence model)
- Brevibacillus brevis (strain 47 / JCM 6285 / NBRC 100599): cysS (C0ZIF7; by sequence model)
- Brucella abortus (strain 2308): cysS (Q2YN22; by sequence model)
- Brucella abortus (strain S19): cysS (B2S4T7; by sequence model)
- Brucella abortus biovar 1 (strain 9-941): cysS (Q57E65; by sequence model)
- Brucella anthropi (strain ATCC 49188 / DSM 6882 / CCUG 24695 / JCM 21032 / LMG 3331 / NBRC 15819 / NCTC 12168 / Alc 37) (Ochrobactrum anthropi): cysS (A6X270; by sequence model)
- Brucella canis (strain ATCC 23365 / NCTC 10854 / RM-666): cysS (A9MA50; by sequence model)
- Brucella melitensis biotype 1 (strain ATCC 23456 / CCUG 17765 / NCTC 10094 / 16M): cysS (Q8YG89; by sequence model)
- Brucella melitensis biotype 2 (strain ATCC 23457): cysS (C0RI19; by sequence model)
- Brucella ovis (strain ATCC 25840 / 63/290 / NCTC 10512): cysS (A5VPL3; by sequence model)
- Brucella suis (strain ATCC 23445 / NCTC 10510): cysS (B0CL02; by sequence model)
- Brucella suis biovar 1 (strain 1330): cysS (Q8G1N5; by sequence model)
- Buchnera aphidicola subsp. Acyrthosiphon pisum (strain 5A): cysS (B8D9R3; by sequence model)
- Buchnera aphidicola subsp. Acyrthosiphon pisum (strain APS) (Acyrthosiphon pisum symbiotic bacterium): cysS (P57558)
- Buchnera aphidicola subsp. Acyrthosiphon pisum (strain Tuc7): cysS (B8D815; by sequence model)
- Buchnera aphidicola subsp. Baizongia pistaciae (strain Bp): cysS (P59421; by sequence model)
- Buchnera aphidicola subsp. Cinara cedri (strain Cc): cysS (Q057D6; by sequence model)
- Buchnera aphidicola subsp. Schizaphis graminum (strain Sg): cysS (P46241)
- Burkholderia ambifaria (strain ATCC BAA-244 / DSM 16087 / CCUG 44356 / LMG 19182 / AMMD) (Burkholderia cepacia (strain AMMD)): cysS (Q0BDV4; by sequence model)
- Burkholderia ambifaria (strain MC40-6): cysS (B1YSM8; by sequence model)
- Burkholderia cenocepacia (strain ATCC BAA-245 / DSM 16553 / LMG 16656 / NCTC 13227 / J2315 / CF5610) (Burkholderia cepacia (strain J2315)): cysS (B4ED73; by sequence model)
- Burkholderia cenocepacia (strain HI2424): cysS (A0K8K2; by sequence model)
- Burkholderia lata (strain ATCC 17760 / DSM 23089 / LMG 22485 / NCIMB 9086 / R18194 / 383): cysS1 (Q39A07; by sequence model); cysS2 (Q39EY8; by sequence model)
- Burkholderia mallei (strain ATCC 23344): cysS (Q62J37; by sequence model)
- Burkholderia mallei (strain NCTC 10229): cysS (A2SAX8; by sequence model)
- Burkholderia mallei (strain NCTC 10247): cysS (A3ML43; by sequence model)
- Burkholderia mallei (strain SAVP1): cysS (A1V5G8; by sequence model)
- Burkholderia multivorans (strain ATCC 17616 / 249): cysS (A9AHN6; by sequence model)
- Burkholderia orbicola (strain AU 1054): cysS (Q1BHP1; by sequence model)
- Burkholderia orbicola (strain MC0-3): cysS (B1JUK8; by sequence model)
- Burkholderia pseudomallei (strain 1106a): cysS (A3NWX8; by sequence model)
- Burkholderia pseudomallei (strain 1710b): cysS (Q3JQT6; by sequence model)
- Burkholderia pseudomallei (strain 668): cysS (A3NB50; by sequence model)
- Burkholderia pseudomallei (strain K96243): cysS (Q63SS8; by sequence model)
- Burkholderia thailandensis (strain ATCC 700388 / DSM 13276 / CCUG 48851 / CIP 106301 / E264): cysS (Q2SX78; by sequence model)
- Burkholderia vietnamiensis (strain G4 / LMG 22486) (Burkholderia cepacia (strain R1808)): cysS (A4JFD0; by sequence model)
- Caldanaerobacter subterraneus subsp. tengcongensis (strain DSM 15242 / JCM 11007 / NBRC 100824 / MB4) (Thermoanaerobacter tengcongensis): cysS (Q8R7T3; by sequence model)
- Caldicellulosiruptor bescii (strain ATCC BAA-1888 / DSM 6725 / KCTC 15123 / Z-1320) (Anaerocellum thermophilum): cysS (B9MMM6; by sequence model)
- Caldicellulosiruptor saccharolyticus (strain ATCC 43494 / DSM 8903 / Tp8T 6331): cysS (A4XHE2; by sequence model)
- Campylobacter concisus (strain 13826): cysS (A7ZDQ1; by sequence model)
- Campylobacter curvus (strain 525.92): cysS (A7GYB4; by sequence model)
- Campylobacter fetus subsp. fetus (strain 82-40): cysS (A0RP30; by sequence model)
- Campylobacter hominis (strain ATCC BAA-381 / DSM 21671 / CCUG 45161 / LMG 19568 / NCTC 13146 / CH001A): cysS (A7I0X6; by sequence model)
- Campylobacter jejuni (strain RM1221): cysS (Q5HUZ0; by sequence model)
- Campylobacter jejuni subsp. doylei (strain ATCC BAA-1458 / RM4099 / 269.97): cysS (A7H447; by sequence model)
- Campylobacter jejuni subsp. jejuni serotype O:2 (strain ATCC 700819 / NCTC 11168): cysS (Q9PPB8)
- Campylobacter jejuni subsp. jejuni serotype O:23/36 (strain 81-176): cysS (A1VZF0; by sequence model)
- Campylobacter jejuni subsp. jejuni serotype O:6 (strain 81116 / NCTC 11828): cysS (A8FLL5; by sequence model)
- Campylobacter lari (strain RM2100 / D67 / ATCC BAA-1060): cysS (B9KFX4; by sequence model)
- Carboxydothermus hydrogenoformans (strain ATCC BAA-161 / DSM 6008 / Z-2901): cysS (Q3A9P1; by sequence model)
- Caulobacter sp. (strain K31): cysS (B0T101; by sequence model)
- Caulobacter vibrioides (strain ATCC 19089 / CIP 103742 / CB 15) (Caulobacter crescentus): cysS (Q9AAY2; by sequence model)
- Caulobacter vibrioides (strain NA1000 / CB15N) (Caulobacter crescentus): cysS (B8GZS3; by sequence model)
- Cereibacter sphaeroides (strain ATCC 17023 / DSM 158 / JCM 6121 / CCUG 31486 / LMG 2827 / NBRC 12203 / NCIMB 8253 / ATH 2.4.1.) (Rhodobacter sphaeroides): cysS (Q3J2V7; by sequence model)
- Cereibacter sphaeroides (strain ATCC 17025 / ATH 2.4.3) (Rhodobacter sphaeroides): cysS (A4WU98; by sequence model)
- Cereibacter sphaeroides (strain ATCC 17029 / ATH 2.4.9) (Rhodobacter sphaeroides): cysS (A3PJH4; by sequence model)
- Cereibacter sphaeroides (strain KD131 / KCTC 12085) (Rhodobacter sphaeroides): cysS (B9KRV8; by sequence model)
- Chelativorans sp. (strain BNC1): cysS (Q11JR3; by sequence model)
- Chlamydia abortus (strain DSM 27085 / S26/3) (Chlamydophila abortus): cysS (Q5L546; by sequence model)
- Chlamydia caviae (strain ATCC VR-813 / DSM 19441 / 03DC25 / GPIC) (Chlamydophila caviae): cysS (Q821U7; by sequence model)
- Chlamydia felis (strain Fe/C-56) (Chlamydophila felis): cysS (Q255U1; by sequence model)
- Chlamydia muridarum (strain MoPn / Nigg): cysS (Q9PLE0)
- Chlamydia pneumoniae (Chlamydophila pneumoniae): cysS (Q9Z6X4)
- Chlamydia trachomatis serovar A (strain ATCC VR-571B / DSM 19440 / HAR-13): cysS (Q3KKR0; by sequence model)
- Chlamydia trachomatis serovar D (strain ATCC VR-885 / DSM 19411 / UW-3/Cx): cysS (O84787)
- Chlorobaculum tepidum (strain ATCC 49652 / DSM 12025 / NBRC 103806 / TLS) (Chlorobium tepidum): cysS (Q8KAK2)
- Chlorobium chlorochromatii (strain CaD3): cysS (Q3APK6; by sequence model)
- Chlorobium luteolum (strain DSM 273 / BCRC 81028 / 2530) (Pelodictyon luteolum): cysS (Q3B6D2; by sequence model)
- Christiangramia forsetii (strain DSM 17595 / CGMCC 1.15422 / KT0803) (Gramella forsetii): cysS (A0M500; by sequence model)
- Chromobacterium violaceum (strain ATCC 12472 / DSM 30191 / JCM 1249 / CCUG 213 / NBRC 12614 / NCIMB 9131 / NCTC 9757 / MK): cysS (Q7NX82; by sequence model)
- Chromohalobacter israelensis (strain ATCC BAA-138 / DSM 3043 / CIP 106854 / NCIMB 13768 / 1H11) (Chromohalobacter salexigens): cysS (Q1QVV6; by sequence model)
- Citrifermentans bemidjiense (strain ATCC BAA-1014 / DSM 16622 / JCM 12645 / Bem) (Geobacter bemidjiensis): cysS (B5EEK6; by sequence model)
- Clavibacter michiganensis subsp. michiganensis (strain NCPPB 382): cysS (A5CTY3; by sequence model)
- Clavibacter sepedonicus (Clavibacter michiganensis subsp. sepedonicus): cysS (B0RAX1; by sequence model)
- Clostridioides difficile (strain 630) (Peptoclostridium difficile): cysS (Q18CD5; by sequence model)
- Clostridium acetobutylicum (strain ATCC 824 / DSM 792 / JCM 1419 / IAM 19013 / LMG 5710 / NBRC 13948 / NRRL B-527 / VKM B-1787 / 2291 / W): cysS (Q97ED6; by sequence model)
- Clostridium beijerinckii (strain ATCC 51743 / NCIMB 8052) (Clostridium acetobutylicum): cysS (A6LPP1; by sequence model)
- Clostridium botulinum (strain 657 / Type Ba4): cysS (C3KVS3; by sequence model)
- Clostridium botulinum (strain ATCC 19397 / Type A): cysS (A7FZ91; by sequence model)
- Clostridium botulinum (strain Alaska E43 / Type E3): cysS (B2UY90; by sequence model)
- Clostridium botulinum (strain Eklund 17B / Type B): cysS (B2TIF6; by sequence model)
- Clostridium botulinum (strain Hall / ATCC 3502 / NCTC 13319 / Type A): cysS (A5I7M8; by sequence model)
- Clostridium botulinum (strain Kyoto / Type A2): cysS (C1FMX3; by sequence model)
- Clostridium botulinum (strain Langeland / NCTC 10281 / Type F): cysS (A7GJ96; by sequence model)
- Clostridium botulinum (strain Loch Maree / Type A3): cysS (B1KTA5; by sequence model)
- Clostridium botulinum (strain Okra / Type B1): cysS (B1IGH6; by sequence model)
- Clostridium kluyveri (strain ATCC 8527 / DSM 555 / NBRC 12016 / NCIMB 10680 / K1): cysS (A5N4M6; by sequence model)
- Clostridium kluyveri (strain NBRC 12016): cysS (B9DY88; by sequence model)
- Clostridium novyi (strain NT): cysS (A0PXS5; by sequence model)
- Clostridium perfringens (strain 13 / Type A): cysS (Q8XHQ5; by sequence model)
- Clostridium perfringens (strain ATCC 13124 / DSM 756 / JCM 1290 / NCIMB 6125 / NCTC 8237 / Type A): cysS (Q0TMM4; by sequence model)
- Clostridium perfringens (strain SM101 / Type A): cysS (Q0SQC1; by sequence model)
- Clostridium tetani (strain Massachusetts / E88): cysS (Q890M4; by sequence model)
- Colwellia psychrerythraea (strain 34H / ATCC BAA-681) (Vibrio psychroerythus): cysS (Q47XL5; by sequence model)
- Corynebacterium diphtheriae (strain ATCC 700971 / NCTC 13129 / Biotype gravis): cysS (Q6NFC3; by sequence model)
- Corynebacterium efficiens (strain DSM 44549 / YS-314 / AJ 12310 / JCM 11189 / NBRC 100395): cysS (Q8FMI8; by sequence model)
- Corynebacterium glutamicum (strain ATCC 13032 / DSM 20300 / JCM 1318 / BCRC 11384 / CCUG 27702 / LMG 3730 / NBRC 12168 / NCIMB 10025 / NRRL B-2784 / 534): cysS (Q8NMD7; by sequence model)
- Corynebacterium glutamicum (strain R): cysS (A4QH41; by sequence model)
- Corynebacterium jeikeium (strain K411): cysS (Q4JXJ2; by sequence model)
- Corynebacterium kroppenstedtii (strain DSM 44385 / JCM 11950 / CIP 105744 / CCUG 35717): cysS (C4LH17; by sequence model)
- Coxiella burnetii (strain Dugway 5J108-111): cysS (A9KBJ2; by sequence model)
- Coxiella burnetii (strain RSA 331 / Henzerling II): cysS (A9N924; by sequence model)
- Coxiella burnetii (strain RSA 493 / Nine Mile phase I): cysS (Q83BL7; by sequence model)
- Cronobacter sakazakii (strain ATCC BAA-894) (Enterobacter sakazakii): cysS (A7MK00; by sequence model)
- Cupriavidus necator (strain ATCC 17699 / DSM 428 / KCTC 22496 / NCIMB 10442 / H16 / Stanier 337) (Ralstonia eutropha): cysS (Q0KCA9; by sequence model)
- Cupriavidus pinatubonensis (strain JMP 134 / LMG 1197) (Cupriavidus necator (strain JMP 134)): cysS (Q473D3; by sequence model)
- Cupriavidus taiwanensis (strain DSM 17343 / BCRC 17206 / CCUG 44338 / CIP 107171 / LMG 19424 / R1) (Ralstonia taiwanensis (strain LMG 19424)): cysS (B3R4D1; by sequence model)
- Cutibacterium acnes (strain DSM 16379 / KPA171202) (Propionibacterium acnes): cysS (Q6AAT0; by sequence model)
- Cyanothece sp. (strain PCC 7425 / ATCC 29141): cysS (B8HQA4; by sequence model)
- Cytophaga hutchinsonii (strain ATCC 33406 / DSM 1761 / CIP 103989 / NBRC 15051 / NCIMB 9469 / D465): cysS (Q11PK9; by sequence model)
- Dechloromonas aromatica (strain RCB): cysS (Q47HK6; by sequence model)
- Dehalococcoides mccartyi (strain ATCC BAA-2100 / JCM 16839 / KCTC 5957 / BAV1): cysS (A5FP90; by sequence model)
- Dehalococcoides mccartyi (strain ATCC BAA-2266 / KCTC 15142 / 195) (Dehalococcoides ethenogenes (strain 195)): cysS (Q3ZAD5; by sequence model)
- Dehalococcoides mccartyi (strain CBDB1): cysS (Q3ZWG4; by sequence model)
- Deinococcus geothermalis (strain DSM 11300 / CIP 105573 / AG-3a): cysS (Q1IXM5; by sequence model)
- Deinococcus radiodurans (strain ATCC 13939 / DSM 20539 / JCM 16871 / CCUG 27074 / LMG 4051 / NBRC 15346 / NCIMB 9279 / VKM B-1422 / R1): cysS (Q9RTT6)
- Delftia acidovorans (strain DSM 14801 / SPH-1): cysS (A9BZ45; by sequence model)
- Desulfitobacterium hafniense (strain DSM 10664 / DCB-2): cysS (B8G1U2; by sequence model)
- Desulfitobacterium hafniense (strain Y51): cysS (Q250Q6; by sequence model)
- Desulforamulus reducens (strain ATCC BAA-1160 / DSM 100696 / MI-1) (Desulfotomaculum reducens): cysS (A4J0Y9; by sequence model)
- Desulforudis audaxviator (strain MP104C): cysS (B1I0T1; by sequence model)
- Desulfotalea psychrophila (strain LSv54 / DSM 12343): cysS (Q6AJ23; by sequence model)
- Desulfovibrio desulfuricans (strain ATCC 27774 / DSM 6949 / MB): cysS (B8J0S2; by sequence model)
- Dichelobacter nodosus (strain VCS1703A): cysS (A5EWG6; by sequence model)
- Dictyoglomus thermophilum (strain ATCC 35947 / DSM 3960 / H-6-12): cysS (B5YAD0; by sequence model)
- Dictyoglomus turgidum (strain DSM 6724 / Z-1310): cysS (B8E391; by sequence model)
- Dictyostelium discoideum (Social amoeba): cysS (Q54KR1); mcysS (Q54ZY3; physiological direction right-to-left; by similarity)
- Dinoroseobacter shibae (strain DSM 16493 / NCIMB 14021 / DFL 12): cysS (A8LLR2; by sequence model)
- Drosophila melanogaster (Fruit fly): CysRS (Q7KN90)
- Drosophila pseudoobscura pseudoobscura (Fruit fly): Aats-cys (Q291L4)
- Ectopseudomonas mendocina (strain ymp) (Pseudomonas mendocina): cysS (A4XVG1; by sequence model)
- Edwardsiella ictaluri (strain 93-146): cysS (C5B8V6; by sequence model)
- Ehrlichia canis (strain Jake): cysS (Q3YSF3; by sequence model)
- Ehrlichia chaffeensis (strain ATCC CRL-10679 / Arkansas): cysS (Q2GG67; by sequence model)
- Ehrlichia ruminantium (strain Gardel): cysS (Q5FHI9; by sequence model)
- Ehrlichia ruminantium (strain Welgevonden): cysS (Q5HBK5; by sequence model)
- Ehrlichia sennetsu (strain ATCC VR-367 / Miyayama) (Neorickettsia sennetsu): cysS (Q2GE74; by sequence model)
- Encephalitozoon cuniculi (strain GB-M1) (Microsporidian parasite): ECU08_0490 (Q8SRE0)
- Endomicrobium trichonymphae: cysS (B1GYT2; by sequence model)
- Enterobacter sp. (strain 638): cysS (A4W7I4; by sequence model)
- Enterococcus faecalis (strain ATCC 700802 / V583): cysS (Q839V5; by sequence model)
- Erwinia tasmaniensis (strain DSM 17950 / CFBP 7177 / CIP 109463 / NCPPB 4357 / Et1/99): cysS (B2VBD5; by sequence model)
- Escherichia coli (strain 55989 / EAEC): cysS (B7L7F3; by sequence model)
- Escherichia coli (strain ATCC 8739 / DSM 1576 / NBRC 3972 / NCIMB 8545 / WDCM 00012 / Crooks): cysS (B1IZ75; by sequence model)
- Escherichia coli (strain K12 / DH10B): cysS (B1XGC4; by sequence model)
- Escherichia coli (strain K12 / MC4100 / BW2952): cysS (C4ZUX4; by sequence model)
- Escherichia coli (strain SE11): cysS (B6I0H1; by sequence model)
- Escherichia coli (strain SMS-3-5 / SECEC): cysS (B1LKE5; by sequence model)
- Escherichia coli (strain UTI89 / UPEC): cysS (Q1RF08; by sequence model)
- Escherichia coli O127:H6 (strain E2348/69 / EPEC): cysS (B7UKK3; by sequence model)
- Escherichia coli O139:H28 (strain E24377A / ETEC): cysS (A7ZIT5; by sequence model)
- Escherichia coli O157:H7: cysS (Q8XCT9; by sequence model)
- Escherichia coli O157:H7 (strain EC4115 / EHEC): cysS (B5YPP1; by sequence model)
- Escherichia coli O17:K52:H18 (strain UMN026 / ExPEC): cysS (B7N980; by sequence model)
- Escherichia coli O1:K1 / APEC: cysS (A1A8J2; by sequence model)
- Escherichia coli O45:K1 (strain S88 / ExPEC): cysS (B7ME49; by sequence model)
- Escherichia coli O6:H1 (strain CFT073 / ATCC 700928 / UPEC): cysS (Q8FK44; by sequence model)
- Escherichia coli O6:K15:H31 (strain 536 / UPEC): cysS (Q0TKB5; by sequence model)
- Escherichia coli O7:K1 (strain IAI39 / ExPEC): cysS (B7NL20; by sequence model)
- Escherichia coli O8 (strain IAI1): cysS (B7M4M9; by sequence model)
- Escherichia coli O81 (strain ED1a): cysS (B7MRI9; by sequence model)
- Escherichia coli O9:H4 (strain HS): cysS (A7ZXI1; by sequence model)
- Escherichia fergusonii (strain ATCC 35469 / DSM 13698 / CCUG 18766 / IAM 14443 / JCM 21226 / LMG 7866 / NBRC 102419 / NCTC 12128 / CDC 0568-73): cysS (B7LJI4; by sequence model)
- Exiguobacterium artemiae (strain DSM 17290 / CCUG 55495 / CIP 109462 / JCM 13490 / 255-15) (Exiguobacterium sibiricum): cysS (B1YGS9; by sequence model)
- Exiguobacterium sp. (strain ATCC BAA-1283 / AT1b): cysS (C4KZR7; by sequence model)
- Fervidobacterium nodosum (strain ATCC 35602 / DSM 5306 / Rt17-B1): cysS (A7HKV1; by sequence model)
- Finegoldia magna (strain ATCC 29328 / DSM 20472 / WAL 2508) (Peptostreptococcus magnus): cysS (B0S0W3; by sequence model)
- Flavobacterium johnsoniae (strain ATCC 17061 / DSM 2064 / JCM 8514 / BCRC 14874 / CCUG 350202 / NBRC 14942 / NCIMB 11054 / UW101) (Cytophaga johnsonae): cysS (A5FHM5; by sequence model)
- Flavobacterium psychrophilum (strain ATCC 49511 / DSM 21280 / CIP 103535 / JIP02/86): cysS (A6GX80; by sequence model)
- Francisella philomiragia subsp. philomiragia (strain ATCC 25017 / CCUG 19701 / FSC 153 / O#319-036): cysS (B0U0I3; by sequence model)
- Francisella tularensis subsp. holarctica (strain FTNF002-00 / FTA): cysS (A7NE53; by sequence model)
- Francisella tularensis subsp. holarctica (strain LVS): cysS (Q2A1T7; by sequence model)
- Francisella tularensis subsp. holarctica (strain OSU18): cysS (Q0BKI3; by sequence model)
- Francisella tularensis subsp. mediasiatica (strain FSC147): cysS (B2SFH9; by sequence model)
- Francisella tularensis subsp. novicida (strain ATCC 15482 / CCUG 33449 / U112): cysS (A0Q4Q1; by sequence model)
- Francisella tularensis subsp. tularensis (strain FSC 198): cysS (Q14G14; by sequence model)
- Francisella tularensis subsp. tularensis (strain SCHU S4 / Schu 4): cysS (Q5NEL1; by sequence model)
- Francisella tularensis subsp. tularensis (strain WY96-3418): cysS (A4IWF2; by sequence model)
- Frankia casuarinae (strain DSM 45818 / CECT 9043 / HFP020203 / CcI3): cysS (Q2J545; by sequence model)
- Fusobacterium nucleatum subsp. nucleatum (strain ATCC 25586 / DSM 15643 / BCRC 10681 / CIP 101130 / JCM 8532 / KCTC 2640 / LMG 13131 / VPI 4355): cysS (Q8RIK9; by sequence model)
- Gallus gallus (Chicken): CARS1 (Q5F408; physiological direction left-to-right; by similarity)
- Geobacillus kaustophilus (strain HTA426): cysS (Q5L429; by sequence model)
- Geobacillus sp. (strain WCH70): cysS (C5D3P6; by sequence model)
- Geobacillus thermodenitrificans (strain NG80-2): cysS (A4IJG8; by sequence model)
- Geobacter metallireducens (strain ATCC 53774 / DSM 7210 / GS-15): cysS (Q39ZL8; by sequence model)
- Geobacter sp. (strain M21): cysS (C6E7P0; by sequence model)
- Geobacter sulfurreducens (strain ATCC 51573 / DSM 12127 / PCA): cysS (Q747A2; by sequence model)
- Geotalea daltonii (strain DSM 22248 / JCM 15807 / FRC-32) (Geobacter daltonii): cysS (B9LZV4; by sequence model)
- Geotalea uraniireducens (strain Rf4) (Geobacter uraniireducens): cysS (A5G949; by sequence model)
- Glaesserella parasuis serovar 5 (strain SH0165) (Haemophilus parasuis): cysS (B8F392; by sequence model)
- Gloeobacter violaceus (strain ATCC 29082 / PCC 7421): cysS (Q7NMB5; by sequence model)
- Gloeothece citriformis (strain PCC 7424) (Cyanothece sp. (strain PCC 7424)): cysS (B7K7T8; by sequence model)
- Gluconobacter oxydans (strain 621H) (Gluconobacter suboxydans): cysS (Q5FQ31; by sequence model)
- Granulibacter bethesdensis (strain ATCC BAA-1260 / CGDNIH1): cysS (Q0BT18; by sequence model)
- Haemophilus ducreyi (strain 35000HP / ATCC 700724): cysS (Q7VMA0; by sequence model)
- Haemophilus influenzae (strain 86-028NP): cysS (Q4QPG7; by sequence model)
- Haemophilus influenzae (strain ATCC 51907 / DSM 11121 / KW20 / Rd): cysS (P43816)
- Haemophilus influenzae (strain PittGG): cysS (A5UFP3; by sequence model)
- Hahella chejuensis (strain KCTC 2396): cysS (Q2SK40; by sequence model)
- Halalkalibacterium halodurans (strain ATCC BAA-125 / DSM 18197 / FERM 7344 / JCM 9153 / C-125) (Bacillus halodurans): cysS (Q9KGF4)
- Haloarcula marismortui (strain ATCC 43049 / DSM 3752 / JCM 8966 / VKM B-1809) (Halobacterium marismortui): cysS (Q5V2M3; by sequence model)
- Halorhodospira halophila (strain DSM 244 / SL1) (Ectothiorhodospira halophila (strain DSM 244 / SL1)): cysS (A1WT89; by sequence model)
- Hamiltonella defensa subsp. Acyrthosiphon pisum (strain 5AT): cysS (C4K6G8; by sequence model)
- Helicobacter acinonychis (strain Sheeba): cysS (Q17WH3; by sequence model)
- Helicobacter hepaticus (strain ATCC 51449 / 3B1): cysS (Q7VIT7; by sequence model)
- Helicobacter pylori (strain ATCC 700392 / 26695) (Campylobacter pylori): cysS (P41259)
- Helicobacter pylori (strain DSM 105292 / G27): cysS (B5Z7P5; by sequence model)
- Helicobacter pylori (strain HPAG1): cysS (Q1CSY9; by sequence model)
- Helicobacter pylori (strain J99 / ATCC 700824) (Campylobacter pylori J99): cysS (Q9ZKW6)
- Helicobacter pylori (strain P12): cysS (B6JMA7; by sequence model)
- Helicobacter pylori (strain Shi470): cysS (B2UU37; by sequence model)
- Heliobacterium modesticaldum (strain ATCC 51547 / Ice1): cysS (B0TC35; by sequence model)
- Herminiimonas arsenicoxydans: cysS (A4G4M2; by sequence model)
- Histophilus somni (strain 129Pt) (Haemophilus somnus): cysS (Q0I1Q1; by sequence model)
- Histophilus somni (strain 2336) (Haemophilus somnus): cysS (B0UVH6; by sequence model)
- Hydrogenobaculum sp. (strain Y04AAS1): cysS (B4U9I4; by sequence model)
- Hydrogenovibrio crunogenus (strain DSM 25203 / XCL-2) (Thiomicrospira crunogena): cysS (Q31H54; by sequence model)
- Hyphomonas neptunium (strain ATCC 15444): cysS (Q0BXB7; by sequence model)
- Idiomarina loihiensis (strain ATCC BAA-735 / DSM 15497 / L2-TR): cysS (Q5QYP3; by sequence model)
- Ignicoccus hospitalis (strain KIN4/I / DSM 18386 / JCM 14125): cysS (A8AB68; by sequence model)
- Jannaschia sp. (strain CCS1): cysS (Q28QY7; by sequence model)
- Janthinobacterium sp. (strain Marseille) (Minibacterium massiliensis): cysS (A6SZV1; by sequence model)
- Kineococcus radiotolerans (strain ATCC BAA-149 / DSM 14245 / SRS30216): cysS (A6W6G0; by sequence model)
- Klebsiella pneumoniae subsp. pneumoniae (strain ATCC 700721 / MGH 78578): cysS (A6T5R2; by sequence model)
- Klebsiella variicola (strain 342) (Klebsiella pneumoniae): cysS (B5Y0K6; by sequence model)
- Kocuria rhizophila (strain ATCC 9341 / DSM 348 / NBRC 103217 / DC2201): cysS (B2GFS8; by sequence model)
- Koribacter versatilis (strain Ellin345): cysS (Q1IJF8; by sequence model)
- Lachnoclostridium phytofermentans (strain ATCC 700394 / DSM 18823 / ISDg) (Clostridium phytofermentans): cysS (A9KSM5; by sequence model)
- Lachnospira eligens (strain ATCC 27750 / DSM 3376 / VPI C15-48 / C15-B4) (Eubacterium eligens): cysS (C4Z3N5; by sequence model)
- Lacticaseibacillus casei (strain BL23) (Lactobacillus casei): cysS (B3WA35; by sequence model)
- Lacticaseibacillus paracasei (strain ATCC 334 / BCRC 17002 / CCUG 31169 / CIP 107868 / KCTC 3260 / NRRL B-441) (Lactobacillus paracasei): cysS (Q035S0; by sequence model)
- Lactiplantibacillus plantarum (strain ATCC BAA-793 / NCIMB 8826 / WCFS1) (Lactobacillus plantarum): cysS (Q88YX9; by sequence model)
- Lactobacillus acidophilus (strain ATCC 700396 / NCK56 / N2 / NCFM): cysS (Q5FM34; by sequence model)
- Lactobacillus delbrueckii subsp. bulgaricus (strain ATCC 11842 / DSM 20081 / BCRC 10696 / JCM 1002 / NBRC 13953 / NCIMB 11778 / NCTC 12712 / WDCM 00102 / Lb 14): cysS (Q1G8Z0; by sequence model)
- Lactobacillus delbrueckii subsp. bulgaricus (strain ATCC BAA-365 / Lb-18): cysS (Q048S9; by sequence model)
- Lactobacillus gasseri (strain ATCC 33323 / DSM 20243 / BCRC 14619 / CIP 102991 / JCM 1131 / KCTC 3163 / NCIMB 11718 / NCTC 13722 / AM63): cysS (Q045X8; by sequence model)
- Lactobacillus helveticus (strain DPC 4571): cysS (A8YTD3; by sequence model)
- Lactobacillus johnsonii (strain CNCM I-12250 / La1 / NCC 533): cysS (Q74L26; by sequence model)
- Lactococcus lactis subsp. cremoris (strain MG1363): cysS (A2RMS1; by sequence model)
- Lactococcus lactis subsp. cremoris (strain SK11): cysS (Q02WZ9; by sequence model)
- Lactococcus lactis subsp. lactis (strain IL1403) (Streptococcus lactis): cysS (Q9CEJ0; by sequence model)
- Laribacter hongkongensis (strain HLHK9): cysS (C1D7F5; by sequence model)
- Latilactobacillus sakei subsp. sakei (strain 23K) (Lactobacillus sakei subsp. sakei): cysS (Q38UZ6; by sequence model)
- Lawsonia intracellularis (strain PHE/MN1-00): cysS (Q1MQR5; by sequence model)
- Legionella pneumophila (strain Corby): cysS (A5IBG0; by sequence model)
- Legionella pneumophila (strain Lens): cysS (Q5WX29; by sequence model)
- Legionella pneumophila (strain Paris): cysS (Q5X5P9; by sequence model)
- Legionella pneumophila subsp. pneumophila (strain Philadelphia 1 / ATCC 33152 / DSM 7513): cysS (Q5ZVY1; by sequence model)
- Leifsonia xyli subsp. xyli (strain CTCB07): cysS (Q6ADI1; by sequence model)
- Leptospira borgpetersenii serovar Hardjo-bovis (strain JB197): cysS (Q04SB0; by sequence model)
- Leptospira borgpetersenii serovar Hardjo-bovis (strain L550): cysS (Q050D6; by sequence model)
- Leptospira interrogans serogroup Icterohaemorrhagiae serovar Lai (strain 56601): cysS (Q8F525; by sequence model)
- Leptospira interrogans serogroup Icterohaemorrhagiae serovar copenhageni (strain Fiocruz L1-130): cysS (Q72QT1; by sequence model)
- Leuconostoc citreum (strain KM20): cysS (B1MW68; by sequence model)
- Leuconostoc mesenteroides subsp. mesenteroides (strain ATCC 8293 / DSM 20343 / BCRC 11652 / CCM 1803 / JCM 6124 / NCDO 523 / NBRC 100496 / NCIMB 8023 / NCTC 12954 / NRRL B-1118 / 37Y): cysS (Q03ZR0; by sequence model)
- Levilactobacillus brevis (strain ATCC 367 / BCRC 12310 / CIP 105137 / JCM 1170 / LMG 11437 / NCIMB 947 / NCTC 947) (Lactobacillus brevis): cysS (Q03SU6; by sequence model)
- Ligilactobacillus salivarius (strain UCC118) (Lactobacillus salivarius): cysS (Q1WSS5; by sequence model)
- Limosilactobacillus fermentum (strain NBRC 3956 / LMG 18251) (Lactobacillus fermentum): cysS (B2GAB5; by sequence model)
- Limosilactobacillus reuteri (strain DSM 20016) (Lactobacillus reuteri): cysS (A5VI99; by sequence model)
- Limosilactobacillus reuteri subsp. reuteri (strain JCM 1112) (Lactobacillus reuteri): cysS (B2G5S5; by sequence model)

Enzyme classification: EC 6.1.1.16, cysteine--tRNA ligase
Gene Ontology function: GO:0004817 cysteine-tRNA ligase activity
Cross-references: EcoCyc CYSTEINE--TRNA-LIGASE-RXN; MetaCyc CYSTEINE--TRNA-LIGASE-RXN; KEGG R03650
Rhea entry RHEA:17773. (part 1 of 2)
